Compound: 11-Deoxycorticosterone
KEGG compound C03205
Also called: Deoxycorticosterone; Cortexone; 21-Hydroxy-4-pregnene-3,20-dione; Desoxycortone; DOC

[Properties]
  Formula: C21H30O3
  Exact mass: 330.2195
  Mol weight: 330.46

[Reactions]
  Progesterone + [Reduced NADPH---hemoprotein reductase] + Oxygen <=> 11-Deoxycorticosterone + [Oxidized NADPH---hemoprotein reductase] + H2O (R02213, EC 1.14.14.16)
  11-Deoxycorticosterone + 2 Reduced ferredoxin + Oxygen + 2 H+ <=> Corticosterone + 2 Oxidized ferredoxin + H2O (R03851, EC 1.14.15.4)
  21-Hydroxypregnenolone + NAD+ <=> 11-Deoxycorticosterone + NADH + H+ (R04163, EC 1.1.1.145, 5.3.3.1)
  11-Deoxycorticosterone <=> 20-Hydroxy-3-oxopregn-4-en-21-al (R04165, EC 5.3.1.21)
  11-Deoxycorticosterone + 3 Reduced adrenal ferredoxin + 3 Oxygen <=> Aldosterone + 3 Oxidized adrenal ferredoxin + 4 H2O (R08949, EC 1.14.15.4)
  11-Deoxycorticosterone + NADPH + H+ <=> 5alpha-Dihydrodeoxycorticosterone + NADP+ (R08954, EC 1.3.1.22)

[Pathways]
  Steroid hormone biosynthesis (map00140)
  Metabolic pathways (map01100)
  Aldosterone synthesis and secretion (map04925)

[Modules]
  C21-Steroid hormone biosynthesis, progesterone => corticosterone/aldosterone (M00108)

[Classification]
  Compounds with biological roles > Steroids > 21-Carbon atoms > Pregnane derivatives
  Compounds with biological roles > Hormones and transmitters > Steroid hormones > Mineralocorticoids
  Lipids > ST  Sterol lipids > ST02 Steroids > ST0203 C21 steroids (gluco/mineralocorticoids, progestogins) and derivatives

[Comment]
  Same as: D07792

[Cross-references]
  CAS: 64-85-7
  PubChem: 6081
  ChEBI: 16973
  LIPIDMAPS: LMST02030087
  PDB-CCD: 1CA[PDBj]
  NIKKAJI: J1.407I
